Compound: D-Histidine
KEGG compound C06419
Also called: (R)-alpha-Amino-1H-imidazole-4-propionic acid

## Properties
* Formula: C6H9N3O2
* Exact mass: 155.0695
* Mol weight: 155.15

## Reactions
* L-Histidine <=> D-Histidine (R12313, EC 5.1.1.24)
* S-Adenosyl-L-methionine + D-Histidine <=> (2S)-2-Amino-4-{[(1R)-1-carboxy-2-(1H-imidazol-4-yl)ethyl]amino}butanoate + 5'-Methylthioadenosine (R12341, EC 2.5.1.152)

## Pathways
* D-Amino acid metabolism (map00470)
* Metabolic pathways (map01100)

## Modules
* Staphylopine biosynthesis, L-histidine => staphylopine (M00949)

## Classification
* Compounds with biological roles > Peptides > Amino acids > Other amino acids

## Comment
* L-Histidine

## Cross-references
* CAS: 351-50-8
* PubChem: 8654
* ChEBI: 27947
* PDB-CCD: DHI[PDBj]
* J-GLOBAL: J9.194D
